Curated chemical-gene interactions, Comparative Toxicogenomics Database
Organism: Pusa sibirica

The compound binds to protein:
- NR1I3 (PMID 23015691)

Compound: androstan-3-ol (MeSH C000658)
